MNXR205100: reaction in the MetaNetX namespace

Reaction: LysoPA(22:0/0:0) (MNXM1370743) + CoA (MNXM727276) = 2 H(+) (MNXM1) + sn-glycerol 3-phosphate (MNXM66) + docosanoyl-CoA (MNXM726559)
Mass and charge balanced.
Compounds:
- LysoPA(22:0/0:0) (MNXM1370743; hmdb:HMDB0114749), C25H51O7P, charge 0, SMILES CCCCCCCCCCCCCCCCCCCCCC(=O)OCC(O)COP(=O)(O)O
- CoA (MNXM727276; chebi:57287), C21H32N7O16P3S, charge -4, SMILES CC(C)(COP(=O)([O-])OP(=O)([O-])OC[C@H]1O[C@@H](N2C=NC3=C2N=CN=C3N)[C@H](O)[C@@H]1OP(=O)([O-])[O-])[C@@H](O)C(=O)NCCC(=O)NCCS
- H(+) (MNXM1; mnx:PROTON), H, charge 1, SMILES [H+]
- sn-glycerol 3-phosphate (MNXM66; chebi:57597), C3H7O6P, charge -2, SMILES O=P([O-])([O-])OC[C@H](O)CO
- docosanoyl-CoA (MNXM726559; chebi:65059), C43H74N7O17P3S, charge -4, SMILES CCCCCCCCCCCCCCCCCCCCCC(=O)SCCNC(=O)CCNC(=O)[C@H](O)C(C)(C)COP(=O)([O-])OP(=O)([O-])OC[C@H]1O[C@@H](N2C=NC3=C2N=CN=C3N)[C@H](O)[C@@H]1OP(=O)([O-])[O-]

The same reaction in each source database:
- VMH HMR_0514: Glycerol 3-phosphate + docosanoylcoa => Coenzyme A + 1-Docosanoyl-Glycero-3-Phosphate
